hsa-miR-132-5p
Homo sapiens, miRTarBase

Content: experimentally tested microRNA to target interactions; genes are those of the organism named

Repressed targets with strong evidence (1):
- FOXO1 (forkhead box O1): In situ hybridization, Luciferase reporter assay, Next Generation Sequencing (NGS), Western blot; PMID 24014289

Weak evidence from CLASH, PMID 23622248 (1):
YWHAG

Weak evidence from HITS-CLIP, PMID 19536157 (1):
S100A9

Weak evidence from HITS-CLIP, PMID 23313552 (1):
SCAMP3

Weak evidence from HITS-CLIP, PMID 23824327 (2):
- KLLN (killin, p53 regulated DNA replication inhibitor)
- SAMD1 (sterile alpha motif domain containing 1)

Weak evidence from Immunoblot, qRT-PCR, PMID 27386246 (1):
- NFE2L2 (NFE2 like bZIP transcription factor 2)

Weak evidence from PAR-CLIP, PMID 20371350 (1):
SURF4

Weak evidence from PAR-CLIP, PMID 22012620 (1):
GID8

Weak evidence from PAR-CLIP, PMID 22291592 (1):
- SNX5 (sorting nexin 5)

Weak evidence from PAR-CLIP, PMID 23446348 (2):
DIP2A, UBL4A

Weak evidence from PAR-CLIP, PMID 23592263 (4):
SLC9A3, RGMB, RAB11B, GPR153

Weak evidence from PAR-CLIP, PMID 26701625 (5):
- SLC7A5 (solute carrier family 7 member 5)
- NLGN2 (neuroligin 2)
- GPS1 (G protein pathway suppressor 1)
- ZBTB46 (zinc finger and BTB domain containing 46)
- TOR2A (torsin family 2 member A)

Weak evidence from PAR-CLIP, PMID 27292025 (1):
CANT1
